Compound: beta-D-Glc-(1->3)-alpha-D-GlcNAc-diphospho-ditrans,octacis-undecaprenol
KEGG compound C20619

[Properties]
  Formula: C69H115NO17P2
  Exact mass: 1291.7640
  Mol weight: 1292.59

[Reactions]
  UDP-glucose + N-Acetyl-D-glucosaminyldiphosphoundecaprenol <=> UDP + beta-D-Glc-(1->3)-alpha-D-GlcNAc-diphospho-ditrans,octacis-undecaprenol (R10434, EC 2.4.1.305)

[Classification]
  Lipids > PR  Prenol lipids > PR03 Polyprenols > PR0303 Bactoprenol diphosphates

[Cross-references]
  PubChem: 172232343
